cytolethal distending toxin subunit A
KEGG ortholog K11013
Symbol: cdtA

Functional classification
  KEGG Orthology (KO) > Brite Hierarchies > Protein families: signaling and cellular processes > Bacterial toxins
  Bacterial toxins > Type III toxins: Intracellular toxins > Others > Cytolethal distending toxin

References
  Young VB et al. Cytolethal distending toxin sequence and activity in the enterohepatic pathogen Helicobacter hepaticus. Infect Immun 68:184-91 (2000) PMID:10603386
